Reaction: UDP-2-acetamido-2,6-dideoxy-beta-L-talose + NADP(+) = UDP-2-acetamido-2,6-dideoxy-beta-L-arabino-hex-4-ulose + H(+) + NADPH
Mass and charge balanced.
Compounds:
- UDP-2-acetamido-2,6-dideoxy-beta-L-talose (MNXM1100372; chebi:62372), C17H25N3O16P2, charge -2, SMILES CC(=O)N[C@H]1[C@@H](OP(=O)([O-])OP(=O)([O-])OC[C@H]2O[C@@H](N3C=CC(=O)NC3=O)[C@H](O)[C@@H]2O)O[C@@H](C)[C@@H](O)[C@H]1O
- NADP(+) (MNXM5; chebi:58349), C21H25N7O17P3, charge -3, SMILES NC(=O)C1=CC=C[N+]([C@@H]2O[C@H](COP(=O)([O-])OP(=O)([O-])OC[C@H]3O[C@@H](N4C=NC5=C4N=CN=C5N)[C@H](OP(=O)([O-])[O-])[C@@H]3O)[C@@H](O)[C@H]2O)=C1
- UDP-2-acetamido-2,6-dideoxy-beta-L-arabino-hex-4-ulose (MNXM1784; chebi:60101), C17H23N3O16P2, charge -2, SMILES CC(=O)N[C@H]1[C@@H](OP(=O)([O-])OP(=O)([O-])OC[C@H]2O[C@@H](N3C=CC(=O)NC3=O)[C@H](O)[C@@H]2O)O[C@@H](C)C(=O)[C@@H]1O
- H(+) (MNXM1; mnx:PROTON), H, charge 1, SMILES [H+]
- NADPH (MNXM738702; chebi:57783), C21H26N7O17P3, charge -4, SMILES NC(=O)C1=CN([C@@H]2O[C@H](COP(=O)([O-])OP(=O)([O-])OC[C@H]3O[C@@H](N4C=NC5=C4N=CN=C5N)[C@H](OP(=O)([O-])[O-])[C@@H]3O)[C@@H](O)[C@H]2O)C=CC1

The same reaction in each source database:
- KEGG: UDP-2-acetamido-2,6-dideoxy-beta-L-talose + NADP+ <=> UDP-2-acetamido-2,6-dideoxy-beta-L-arabino-hexos-4-ulose + NADPH + H+
- Rhea: UDP-2-acetamido-2,6-dideoxy-beta-L-arabino-hex-4-ulose + NADPH + H(+) = UDP-2-acetamido-2,6-dideoxy-beta-L-talose + NADP(+)
- ModelSEED: NADP + UDP-2-acetamido-2,6-dideoxy-beta-L-talose = NADPH + H+ + UDP-2-acetamido-2,6-dideoxy-beta-L-arabino-hexos-4-ulose

Names: UDP-2-acetamido-2,6-dideoxy-L-talose:NADP+ oxidoreductase; UDP-2-acetamido-2,6-beta-L-arabino-hexul-4-ose reductase
EC numbers: 1.1.1.367 (UDP-2-acetamido-2,6-beta-L-arabino-hexul-4-ose reductase)
Source identifiers: KEGG R10665, Rhea 30835, ModelSEED rxn40409
MetaNetX MNXR113986
